Curated chemical-gene interactions, Comparative Toxicogenomics Database
Organism: Homo sapiens

The compound results in decreased activity of protein:
- CHEK1 (PMID 23897988)

Compound: LY2603618 (MeSH C582547)
